PDLIM1 (PDZ and LIM domain 1)
Signalling relations curated in SPIKE. Organism: Homo sapiens.

- Interacts with: PGS1 (Y2H) [PMID 17145710]; EIF1B (Y2H) [PMID 17145710]; AGK (IP) [PMID 16169070]; VIM (IP) [PMID 16189514]; GFAP (IP) [PMID 16189514]; ACTN2 (IP) [PMID 16713569]; ACTN1 (IP) [PMID 16713569]; ACTN4 (IP) [PMID 16189514, 16713569]